Reaction catalysed:
- cytidine(6666) in apoB mRNA + H2O + H(+) = uridine(6666) in apoB mRNA + NH4(+)
Rhea reactions: cytidine(6666) in apoB mRNA + H2O + H(+) = uridine(6666) in apoB mRNA + NH4(+) (RHEA:21772)
Cofactors recorded on its proteins: Zn(2+) (11)

Swiss-Prot proteins (11 in 8 organisms):
- Bos taurus (Bovine): APOBEC2 (Q3SYR3)
- Homo sapiens (Human): APOBEC1 (P41238), APOBEC2 (Q9Y235)
- Mesocricetus auratus (Golden hamster): APOBEC1 (Q9EQP0)
- Monodelphis domestica (Gray short-tailed opossum): APOBEC1 (Q9TUI7)
- Mus musculus (Mouse): Apobec1 (P51908), Apobec2 (Q9WV35)
- Oryctolagus cuniculus (Rabbit): APOBEC1 (P47855)
- Pongo pygmaeus (Bornean orangutan): APOBEC1 (Q694B3), APOBEC2 (Q694B4)
- Rattus norvegicus (Rat): Apobec1 (P38483)

This is EC 3.5.4.36, mRNA(cytosine(6666)) deaminase.
Other names: apolipoprotein B mRNA editing enzyme
Class: Hydrolases (EC 3.-.-.-) > Acting on carbon-nitrogen bonds, other than peptide bonds (EC 3.5.-.-) > In cyclic amidines (EC 3.5.4.-)
Comments:
- The apolipoprotein B mRNA editing enzyme complex catalyzes the editing of apolipoprotein B mRNA at cytidine(6666) to uridine, thereby transforming the codon for glutamine-2153 to a termination codon.
- Editing results in translation of a truncated apolipoprotein B isoform (apoB-48) with distinct functions in lipid transport.
- The catalytic component (APOBEC-1) contains zinc at the active site.
